Tyrosine metabolism and related disorders
Homo sapiens pathway, WikiPathways WP4506
Classified as: tyrosine metabolic pathway; tyrosinemia type I; tyrosine degradation pathway; tyrosinemia type I pathway; tyrosinemia type III; tyrosinemia type II pathway; alkaptonuria pathway; hawkinsinuria; hawkinsinuria pathway; alkaptonuria; tyrosinemia pathway; tyrosinemia type III pathway; tyrosinemia type II; inherited metabolic disorder

This pathway shows the tyrosine degradation pathway as presented in Edition 5, Chapter 21 of the book of Blau (ISBN 9783030677268); Ed.4 Ch.2. Disorders resulting from an enzyme defect are highlighted in pink. Red frames mark diagnostically important metabolites.

Interactions (the order is not curated; it follows the arrows of the diagram):
1. Phenylalanine => Cinnamic acid + Ammonia (catalysed by PAL, RgPAL; Rhea 21385; PMID 31992763)
2. Phenylalanine + BH4 => L-tyrosine + BH2 (Rhea 20274)
3. L-tyrosine => Coumaric acid + Ammonia (catalysed by TAL, TcTAL; Rhea 24907; PMID 31992763)
4. L-tyrosine => 4-OH-phenylpyruvate (catalysed by TAT; linked disease: Tyrosinaemia Type II; Rhea 15094)
5. 4-OH-phenylpyruvate => L-tyrosine
6. 4-OH-phenylpyruvate -> 4-OH-phenyllactate
7. 4-OH-phenylpyruvate => 4-OH-phenylacetate
8. 4-OH-phenylpyruvate => quinol acetate (catalysed by mutated HPD; linked disease: Hawkinsinuria; Change in reaction mechanism from 4-hydroxyphenylpyruvate froming quinol iso homogentisate.; PMID 20677779, 17560158)
9. 4-OH-phenylpyruvate => Homogentisate (catalysed by HPD; inhibited by NTBC; linked disease: Tyrosinaemia Type III; Rhea 16190)
10. 4-OH-phenyllactate => 4-OH-phenylpyruvate
11. 4-OH-phenylacetate => 4-OH-phenylpyruvate
12. quinol acetate + Thiols -> Hawkinsin (PMID 20677779)
13. Homogentisate => Maleylacetoacetate (catalysed by HGD; linked disease: Alkaptonuria; Rhea 15450)
14. Maleylacetoacetate => Succinylacetoacetate
15. Maleylacetoacetate => fumarylacetoacetate + Maleylacetoacetate isomerase decifiency (catalysed by GSTZ1)
16. Succinylacetoacetate => Succinylacetone + [CO2]
17. fumarylacetoacetate => Succinylacetoacetate
18. fumarylacetoacetate => (Fumarate, Acetoacetate) (catalysed by FAH; linked disease: Tyrosinaemia Type I; Rhea 10245)
19. 5-Aminolevulinate => Porphobilinogen (inhibited by Succinylacetone)

Genes and proteins (7): GSTZ1, PAL, HPD, FAH, HGD, TAT, TAL

Metabolites: Cinnamic acid, quinol acetate, BH4, Thiols, Phenylalanine, Ammonia, Hawkinsin, Homogentisate, [CO2], Succinylacetone, Maleylacetoacetate, Fumarate, Acetoacetate, 4-OH-phenylpyruvate, L-tyrosine, NTBC, 4-OH-phenylacetate, Succinylacetoacetate, fumarylacetoacetate, Porphobilinogen, 4-OH-phenyllactate, 5-Aminolevulinate, Coumaric acid, BH2

Diagram labels: Legend; Disease; Metabolite; Protein; Pathway; Product of potential treatment; Conversion; Stimulation; Catalysis; Connection to disease
Notes on components:
- PAL: PAL enzymes have side activity towards L-Tyr, mostly from fungi and monocotylic plants.
- quinol acetate: This compound is annotated with an example for quinol acetate (4-hydroxyphenyl acetate).
- BH4: AKA tetrahydrobiopterin
- Phenylalanine: AKA L-phenylalanine
- Hawkinsin: aka 2-cystenyl-1,4-dihydroxycyclohexenylacetate
- RgPAL: Species: Rhodotorula glutinis
- mutated HPD: HPD gene, with mutation p.Asn241Ser, leading to a change in function in the protein.
- mutated HPD: Another mutation found to be linked to hawkinsiburia: A heterozygous missense mutation: Ala to Thr change at codon 33 (A33T) [PMID:11073718]
- mutated HPD: AKA 4-hydroxyphenylpyruvate dioxygenase
- HPD: HPD gene, without mutation
- HPD: AKA 4-hydroxyphenylpyruvate dioxygenase
- Maleylacetoacetate: AKA 4-Maleylacetoacetate
- FAH: AKA Fumarylacetoacetase
- HGD: AKA Homogentisate 1,2-dioxygenase
- 4-OH-phenylpyruvate: aka 4-Hydroxyphenylpyruvate
- TAT: aka Tyrosine aminotransferase
- 4-OH-phenylacetate: AKA 4-Hydroxyphenylacetate
- fumarylacetoacetate: AKA 4-fumarylacetoacetate
- 4-OH-phenyllactate: aka p-Hydroxyphenyllactate
- BH2: AKA dihydrobiopterin
- TAL: PAL enzymes have side activity towards L-Tyr, mostly from fungi and monocotylic plants.
- TcTAL: Species: Trichosporon cutaneum
Literature for components:
- Cinnamic acid: PMID 31992763
- Phenylalanine: PMID 31992763
- Ammonia: PMID 31992763
- Hawkinsin: PMID 20677779
- mutated HPD: PMID 17560158, 11073718
- HPD: PMID 11073718
- L-tyrosine: PMID 31992763
- Coumaric acid: PMID 31992763
References:
- K Tomoeda et al. (2000) Mutations in the 4-hydroxyphenylpyruvic acid dioxygenase gene are responsible for tyrosinemia type III and hawkinsinuria Mol Genet Metab .. PMID 11073718
- Brownlee JM et al. (2010) Product analysis and inhibition studies of a causative Asn to Ser variant of 4-hydroxyphenylpyruvate dioxygenase suggest a simple route to the treatment of Hawkinsinuria. Biochemistry. PMID 20677779
- Item CB et al. (2007) Manifestation of hawkinsinuria in a patient compound heterozygous for hawkinsinuria and tyrosinemia III. Mol Genet Metab. PMID 17560158
- Natalie M Hendrikse et al. (2020) Exploring the therapeutic potential of modern and ancestral phenylalanine/tyrosine ammonia-lyases as supplementary treatment of hereditary tyrosinemia Sci Rep .. PMID 31992763
- Hao Yang et al. (2017) Hypersuccinylacetonaemia and normal liver function in maleylacetoacetate isomerase deficiency J Med Genet .. PMID 27876694
- Blau, Nenad et al. (2014) Physician's Guide to the Diagnosis, Treatment, and Follow-Up of Inherited Metabolic Diseases . ISBN 9783642403361